Left side:
- (2E)-geranyl diphosphate [geranyl diphosphate(3−)]: CHEBI:58057; formula C10H17O7P2, charge -3; SMILES CC(C)=CCC/C(C)=C/COP(=O)([O-])OP(=O)([O-])[O-]
- H2O [water]: CHEBI:15377; formula H2O, charge 0; SMILES O
Right side:
- linalool: CHEBI:17580; formula C10H18O, charge 0; SMILES C=CC(C)(O)CCC=C(C)C
- diphosphate [diphosphate(3−)]: CHEBI:33019; formula HO7P2, charge -3; SMILES O=P([O-])([O-])OP(=O)([O-])O
Reaction SMILES (left to right): CC(C)=CCC/C(C)=C/COP(=O)([O-])OP(=O)([O-])[O-].[H]O[H]>>C=CC(C)(O)CCC=C(C)C.O=P([O-])([O-])OP(=O)([O-])O
Status: approved, chemically balanced.

Enzymes curated in Swiss-Prot (12 proteins, 6 organisms):
- Coffea arabica (Arabian coffee): TPS2, Linalool synthase TPS2, chloroplastic (R4YXW8; physiological direction left-to-right; experimental; PMID:23398891); TPS3, Linalool synthase TPS3, chloroplastic (R4YZC3; physiological direction left-to-right; experimental; PMID:23398891)
- Dictyostelium discoideum (Social amoeba): TPS9, Terpene synthase 9 (Q54YE2; physiological direction left-to-right; experimental; PMID:27790999); TPS2, Terpene synthase 2 (Q7KWU0; physiological direction left-to-right; experimental; PMID:27790999); TPS3, Terpene synthase 3 (Q86II4; physiological direction left-to-right; experimental; PMID:27790999)
- Melampsora larici-populina (strain 98AG31 / pathotype 3-4-7) (Poplar leaf rust fungus): ILTPS2, IDS-like terpene synthase 2 (A0A858E4Y6; physiological direction left-to-right; experimental; PMID:32913319); ILTPS1, IDS-like terpene synthase 1 (A0A858E4Y8; physiological direction left-to-right; experimental; PMID:32913319)
- Melampsora lini (Rust fungus) (Xyloma lini): ILTPS1, IDS-like terpene synthase 1 (A0A858E7J4; physiological direction left-to-right; experimental; PMID:32913319); ILTPS3, IDS-like terpene synthase 3 (A0A858E899; physiological direction left-to-right; experimental; PMID:32913319)
- Perilla frutescens (Beefsteak mint) (Perilla ocymoides): Tps-5073L4, Linalool synthase Tps-5073L4, chloroplastic (C0KWV5; physiological direction left-to-right; experimental; PMID:20447664); Tps-5042L13, Linalool synthase Tps-5042L13, chloroplastic (C0KWV7; physiological direction left-to-right; experimental; PMID:20447664)
- Perilla frutescens var. hirtella (Perilla citriodora) (Perilla setoyensis): Tps-5031L19, Linalool synthase Tps-5031L19, chloroplastic (C0KWV3; physiological direction left-to-right; experimental; PMID:20447664)

Literature: PMID:23398891, PMID:20447664, PMID:26936952

These participants make up RHEA:68708: (2E)-geranyl diphosphate + H2O = linalool + diphosphate
General form of 2 reaction(s):
- (2E)-geranyl diphosphate + H2O = (R)-linalool + diphosphate (RHEA:15809)
- (2E)-geranyl diphosphate + H2O = (S)-linalool + diphosphate (RHEA:24116)
